Metabolic analysis of radioresistant medulloblastoma stem-like clones and potential therapeutic targets
Metabolic analysis of radioresistant medulloblastoma stem-like clones and potential therapeutic targets. Lue Sun, et al. PLoS One. 2017;12(4):e0176162. PMC5398704, F7

Schematic diagram of the metabolic pathway. The red and blue arrows represent increased and decreased metabolite concentrations in ONS-F8 compared with ONS-76 (A), and in DCA-treated cells compared with non-DCA-treated cells (B).
